Menaquinone biosynthesis in Hydrogenovibrio crunogenus (strain DSM 25203 / XCL-2) (Thiomicrospira crunogena)

Class: Quinol/quinone metabolism

Sub-pathway: menaquinol from 1,4-dihydroxy-2-naphthoate
Step 2 of 2: Ubiquinone/menaquinone biosynthesis C-methyltransferase UbiE, gene ubiE (Tcr_0402), UniProt Q31IM5, EC 2.1.1.163, 2.1.1.201
  a 2-demethylmenaquinol + S-adenosyl-L-methionine = a menaquinol + S-adenosyl-L-homocysteine + H(+) [RHEA:42640]
  a 2-methoxy-6-(all-trans-polyprenyl)benzene-1,4-diol + S-adenosyl-L-methionine = a 5-methoxy-2-methyl-3-(all-trans-polyprenyl)benzene-1,4-diol + S-adenosyl-L-homocysteine + H(+) [RHEA:28286]
  Evidence for the pathway: by sequence model
